Pathway: Hepatitis C - Homo sapiens (human)
KEGG pathway hsa05160
Organism: Homo sapiens (human) (Eukaryotes > Animals > Mammals > Primates)
Class: Human Diseases > Infectious disease: viral

Hepatitis C virus (HCV) is a major cause of chronic liver disease. The HCV employ several strategies to perturb host cell immunity. After invasion, HCV RNA genome functions directly as an mRNA in the cytoplasm of the host cell and forms membrane-associated replication complexes along with non-structural proteins. Viral RNA can trigger the RIG-I pathway and interferon production during this process. Translated HCV protein products regulate immune response to inhibit the action of interferon. HCV core and NS5A proteins appear to be the most important molecules with regulatory functions that modulate transcription, cellular proliferation, and apoptosis.

## Interactions and regulation
  2-5A activates OAS1/OAS2/OAS3 and RNASEL.
  RIGI activates MAVS.
  MAVS indirectly activates CHUK/IKBKB/IKBKG.
  MAVS binds TRAF3.
  TRAF3 indirectly activates the complex of TBK1 + IKBKE.
  The complex of TBK1 + IKBKE activates IRF3/IRF7 by phosphorylation.
  IRF3/IRF7 induces expression of IFNA1 group (IFNA1, IFNA2, IFNA4, IFNA5, IFNA6, IFNA7, IFNA8, IFNA10, IFNA13, IFNA14, IFNA16, IFNA17, IFNA21, IFNB1), IFNG, TNF and CXCL10.
  CHUK/IKBKB/IKBKG phosphorylates NFKBIA.
  NFKB1/RELA dissociates from NFKBIA.
  NFKB1/RELA induces expression of TNF and CXCL10.
  EIF2AK2 activates IFIT1/IFIT1B and EIF2S1.
  EIF2AK2 activates CHUK/IKBKB/IKBKG by phosphorylation.
  IFIT1/IFIT1B inhibits EIF3E.
  TLR3 activates TICAM1.
  TICAM1 activates TRAF3 and the complex of TRAF6 + RIPK1.
  IFNA1 group activates the complex of IFNAR1 + IFNAR2.
  The complex of IFNAR1 + IFNAR2 binds JAK1/TYK2.
  JAK1/TYK2 activates STAT1/STAT2 by phosphorylation.
  STAT1/STAT2 binds IRF9.
  IRF9 induces expression of OAS1/OAS2/OAS3, EIF2AK2, IFIT1/IFIT1B, IRF7, MX1/MX2 and RSAD2.
  SOCS3 inhibits STAT1/STAT2.
  EGF activates EGFR.
  EGFR binds GRB2.
  GRB2 binds SOS1/SOS2.
  SOS1/SOS2 activates HRAS/KRAS/NRAS.
  HRAS/KRAS/NRAS activates ARAF/RAF1/BRAF.
  ARAF/RAF1/BRAF activates MAP2K1/MAP2K2.
  MAP2K1/MAP2K2 activates MAPK1/MAPK3 by phosphorylation.
  PIK3CA group (PIK3CA, PIK3CB, PIK3CD, PIK3R1, PIK3R2, PIK3R3, P3R3URF-PIK3R3) activates Phosphatidylinositol-3,4,5-trisphosphate.
  Phosphatidylinositol-3,4,5-trisphosphate activates AKT3/AKT1/AKT2 by phosphorylation.
  AKT3/AKT1/AKT2 inhibits GSK3B, BAD and CDKN1A by phosphorylation.
  GSK3B inhibits CTNNB1.
  PPP2CA group (PPP2CA, PPP2CB, PPP2R1A, PPP2R1B, PPP2R2A, PPP2R2B, PPP2R2C, PPP2R2D) indirectly inhibits STAT1/STAT2.
  PIAS1 inhibits STAT1/STAT2.
  YWHAQ group (YWHAQ, YWHAB, YWHAE, YWHAG, YWHAH, YWHAZ) inhibits ARAF/RAF1/BRAF.
  TNF activates TNFRSF1A.
  TNFRSF1A binds TRADD.
  TRADD activates TRAF2 and FADD.
  TRAF2 indirectly activates CHUK/IKBKB/IKBKG.
  CHUK/IKBKB/IKBKG activates NFKBIA.
  FADD activates CASP8.
  CASP8 activates BID and CASP3.
  BID activates BAX and BAK1.
  BAK1 activates CYCS.
  CYCS activates CASP9.
  CASP9 activates CASP3.
  BAX activates CYCS.
  TP53 induces expression of CDKN1A.
  CDKN1A inhibits CDK2/CDK4/CDK6.
  CDK2/CDK4/CDK6 activates RB1.
  RB1 dissociates from E2F1/E2F2/E2F3.
  PSME3 activates the complex of RXRA + NR1H3.
  The complex of RXRA + NR1H3 induces expression of CCND1, CDK4 and MYC.
  The complex of RXRA + PPARA induces expression of CCND1, CDK4 and MYC.
  FASLG activates FAS.
  FAS activates FADD.
  CFLAR inhibits CASP8.
  APAF1 binds CASP9.

## Genes
  AKT3 (10000): AKT serine/threonine kinase 3 [K04456; EC 2.7.11.1]
  CLDN24 (100132463): claudin 24 [K06087]
  CLDN34 (100288814): claudin 34 [K06087]
  OCLN (100506658): occludin [K06088]
  NR1H3 (10062): nuclear receptor subfamily 1 group H member 3 [K08536]
  CDK2 (1017): cyclin dependent kinase 2 [K02206; EC 2.7.11.22]
  CDK4 (1019): cyclin dependent kinase 4 [K02089; EC 2.7.11.22]
  PSME3 (10197): proteasome activator subunit 3 [K06698]
  CDK6 (1021): cyclin dependent kinase 6 [K02091; EC 2.7.11.22]
  CDKN1A (1026): cyclin dependent kinase inhibitor 1A [K06625]
  IRF9 (10379): interferon regulatory factor 9 [K04693]
  CLDN16 (10686): claudin 16 [K06087]
  YWHAQ (10971): tyrosine 3-monooxygenase/tryptophan 5-monooxygenase activation protein theta [K16197]
  P3R3URF-PIK3R3 (110117499): P3R3URF-PIK3R3 readthrough [K02649]
  CHUK (1147): component of inhibitor of nuclear factor kappa B kinase complex [K04467; EC 2.7.11.10]
  CLDN4 (1364): claudin 4 [K06087]
  CLDN3 (1365): claudin 3 [K06087]
  CLDN7 (1366): claudin 7 [K06087]
  CLDN23 (137075): claudin 23 [K06087]
  TICAM1 (148022): TIR domain containing adaptor molecule 1 [K05842]
  CLDN19 (149461): claudin 19 [K06087]
  CTNNB1 (1499): catenin beta 1 [K02105]
  E2F1 (1869): E2F transcription factor 1 [K06620, K17454]
  E2F2 (1870): E2F transcription factor 2 [K09389]
  E2F3 (1871): E2F transcription factor 3 [K06620]
  EGF (1950): epidermal growth factor [K04357]
  EGFR (1956): epidermal growth factor receptor [K04361; EC 2.7.10.1]
  EIF2S1 (1965): eukaryotic translation initiation factor 2 subunit alpha [K03237]
  AKT1 (207): AKT serine/threonine kinase 1 [K04456; EC 2.7.11.1]
  AKT2 (208): AKT serine/threonine kinase 2 [K04456; EC 2.7.11.1]
  CLDN14 (23562): claudin 14 [K06087]
  RIGI (23586): RNA sensor RIG-I [K12646; EC 5.6.2.6]
  CLDN15 (24146): claudin 15 [K06087]
  CLDN17 (26285): claudin 17 [K06087]
  GRB2 (2885): growth factor receptor bound protein 2 [K04364]
  TBK1 (29110): TANK binding kinase 1 [K05410; EC 2.7.11.10]
  GSK3B (2932): glycogen synthase kinase 3 beta [K03083; EC 2.7.11.26]
  APAF1 (317): apoptotic peptidase activating factor 1 [K02084]
  HRAS (3265): HRas proto-oncogene, GTPase [K02833]
  IFIT1 (3434): interferon induced protein with tetratricopeptide repeats 1 [K14217]
  IFNA1 (3439): interferon alpha 1 [K05414]
  IFNA2 (3440): interferon alpha 2 [K05414]
  IFNA4 (3441): interferon alpha 4 [K05414]
  IFNA5 (3442): interferon alpha 5 [K05414]
  IFNA6 (3443): interferon alpha 6 [K05414]
  IFNA7 (3444): interferon alpha 7 [K05414]
  IFNA8 (3445): interferon alpha 8 [K05414]
  IFNA10 (3446): interferon alpha 10 [K05414]
  IFNA13 (3447): interferon alpha 13 [K05414]
  IFNA14 (3448): interferon alpha 14 [K05414]
  IFNA16 (3449): interferon alpha 16 [K05414]
  IFNA17 (3451): interferon alpha 17 [K05414]
  IFNA21 (3452): interferon alpha 21 [K05414]
  IFNAR1 (3454): interferon alpha and beta receptor subunit 1 [K05130]
  IFNAR2 (3455): interferon alpha and beta receptor subunit 2 [K05131]
  IFNB1 (3456): interferon beta 1 [K05415]
  IFNG (3458): interferon gamma [K04687]
  FAS (355): Fas cell surface death receptor [K04390]
  IKBKB (3551): inhibitor of nuclear factor kappa B kinase subunit beta [K07209; EC 2.7.11.10]
  FASLG (356): Fas ligand [K04389]
  CXCL10 (3627): C-X-C motif chemokine ligand 10 [K12671]
  EIF3E (3646): eukaryotic translation initiation factor 3 subunit E [K03250]
  IRF3 (3661): interferon regulatory factor 3 [K05411]
  IRF7 (3665): interferon regulatory factor 7 [K09447]
  ARAF (369): A-Raf proto-oncogene, serine/threonine kinase [K08845; EC 2.7.11.1]
  JAK1 (3716): Janus kinase 1 [K11217; EC 2.7.10.2]
  KRAS (3845): KRAS proto-oncogene, GTPase [K07827]
  LDLR (3949): low density lipoprotein receptor [K12473]
  IFIT1B (439996): interferon induced protein with tetratricopeptide repeats 1B [K14217]
  MX1 (4599): MX dynamin like GTPase 1 [K14754]
  MX2 (4600): MX dynamin like GTPase 2 [K14754]
  MYC (4609): MYC proto-oncogene, bHLH transcription factor [K04377]
  NFKB1 (4790): nuclear factor kappa B subunit 1 [K02580]
  NFKBIA (4792): NFKB inhibitor alpha [K04734]
  NRAS (4893): NRAS proto-oncogene, GTPase [K07828]
  OAS1 (4938): 2'-5'-oligoadenylate synthetase 1 [K14216; EC 2.7.7.84]
  OAS2 (4939): 2'-5'-oligoadenylate synthetase 2 [K14216; EC 2.7.7.84]
  OAS3 (4940): 2'-5'-oligoadenylate synthetase 3 [K14216; EC 2.7.7.84]
  CLDN20 (49861): claudin 20 [K06087]
  CLDN11 (5010): claudin 11 [K06087]
  CLDN18 (51208): claudin 18 [K06087]
  PIK3CA (5290): phosphatidylinositol-4,5-bisphosphate 3-kinase catalytic subunit alpha [K00922; EC 2.7.1.153]
  PIK3CB (5291): phosphatidylinositol-4,5-bisphosphate 3-kinase catalytic subunit beta [K00922; EC 2.7.1.153]
  PIK3CD (5293): phosphatidylinositol-4,5-bisphosphate 3-kinase catalytic subunit delta [K00922; EC 2.7.1.153]
  PIK3R1 (5295): phosphoinositide-3-kinase regulatory subunit 1 [K02649]
  PIK3R2 (5296): phosphoinositide-3-kinase regulatory subunit 2 [K02649]
  CLDN22 (53842): claudin 22 [K06087]
  CYCS (54205): cytochrome c, somatic [K08738]
  PPARA (5465): peroxisome proliferator activated receptor alpha [K07294]
  PPP2CA (5515): protein phosphatase 2 catalytic subunit alpha [K04382; EC 3.1.3.16]
  PPP2CB (5516): protein phosphatase 2 catalytic subunit beta [K04382; EC 3.1.3.16]
  PPP2R1A (5518): protein phosphatase 2 scaffold subunit Aalpha [K03456]
  PPP2R1B (5519): protein phosphatase 2 scaffold subunit Abeta [K03456]
  PPP2R2A (5520): protein phosphatase 2 regulatory subunit Balpha [K04354]
  PPP2R2B (5521): protein phosphatase 2 regulatory subunit Bbeta [K04354]
  PPP2R2C (5522): protein phosphatase 2 regulatory subunit Bgamma [K04354]
  PPP2R2D (55844): protein phosphatase 2 regulatory subunit Bdelta [K04354]
  MAPK1 (5594): mitogen-activated protein kinase 1 [K04371; EC 2.7.11.24]
  MAPK3 (5595): mitogen-activated protein kinase 3 [K04371; EC 2.7.11.24]
  MAP2K1 (5604): mitogen-activated protein kinase kinase 1 [K04368; EC 2.7.12.2]
  MAP2K2 (5605): mitogen-activated protein kinase kinase 2 [K04369; EC 2.7.12.2]
  EIF2AK2 (5610): eukaryotic translation initiation factor 2 alpha kinase 2 [K16195; EC 2.7.11.1]
  BAD (572): BCL2 associated agonist of cell death [K02158]
  MAVS (57506): mitochondrial antiviral signaling protein [K12648]
  BAK1 (578): BCL2 antagonist/killer 1 [K14021]
  BAX (581): BCL2 associated X, apoptosis regulator [K02159]
  RAF1 (5894): Raf-1 proto-oncogene, serine/threonine kinase [K04366; EC 2.7.11.1]
  RB1 (5925): RB transcriptional corepressor 1 [K06618]
  CCND1 (595): cyclin D1 [K04503]
  RELA (5970): RELA proto-oncogene, NF-kB subunit [K04735]
  RNASEL (6041): ribonuclease L [K01165]
  RXRA (6256): retinoid X receptor alpha [K08524]
  BID (637): BH3 interacting domain death agonist [K04726]
  CLDN25 (644672): claudin 25 [K06087]
  SOS1 (6654): SOS Ras/Rac guanine nucleotide exchange factor 1 [K03099]
  SOS2 (6655): SOS Ras/Rho guanine nucleotide exchange factor 2 [K03099]
  BRAF (673): B-Raf proto-oncogene, serine/threonine kinase [K04365; EC 2.7.11.1]
  STAT1 (6772): signal transducer and activator of transcription 1 [K11220]
  STAT2 (6773): signal transducer and activator of transcription 2 [K11221]
  STAT3 (6774): signal transducer and activator of transcription 3 [K04692]
  TLR3 (7098): toll like receptor 3 [K05401]
  CLDN5 (7122): claudin 5 [K06087]
  TNF (7124): tumor necrosis factor [K03156]
  TNFRSF1A (7132): TNF receptor superfamily member 1A [K03158]
  TP53 (7157): tumor protein p53 [K04451]
  TRAF2 (7186): TNF receptor associated factor 2 [K03173; EC 2.3.2.27]
  TRAF3 (7187): TNF receptor associated factor 3 [K03174]
  TRAF6 (7189): TNF receptor associated factor 6 [K03175; EC 2.3.2.27]
  TYK2 (7297): tyrosine kinase 2 [K11219; EC 2.7.10.2]
  YWHAB (7529): tyrosine 3-monooxygenase/tryptophan 5-monooxygenase activation protein beta [K16197]
  YWHAE (7531): tyrosine 3-monooxygenase/tryptophan 5-monooxygenase activation protein epsilon [K06630]
  YWHAG (7532): tyrosine 3-monooxygenase/tryptophan 5-monooxygenase activation protein gamma [K16198]
  YWHAH (7533): tyrosine 3-monooxygenase/tryptophan 5-monooxygenase activation protein eta [K16198]
  YWHAZ (7534): tyrosine 3-monooxygenase/tryptophan 5-monooxygenase activation protein zeta [K16197]
  CASP3 (836): caspase 3 [K02187; EC 3.4.22.56]
  CASP8 (841): caspase 8 [K04398; EC 3.4.22.61]
  CASP9 (842): caspase 9 [K04399; EC 3.4.22.62]
  PIK3R3 (8503): phosphoinositide-3-kinase regulatory subunit 3 [K02649]
  IKBKG (8517): inhibitor of nuclear factor kappa B kinase regulatory subunit gamma [K07210]
  PIAS1 (8554): protein inhibitor of activated STAT 1 [K04706; EC 2.3.2.-]
  TRADD (8717): TNFRSF1A associated via death domain [K03171]
  RIPK1 (8737): receptor interacting serine/threonine kinase 1 [K02861; EC 2.7.11.1]
  FADD (8772): Fas associated via death domain [K02373]
  CFLAR (8837): CASP8 and FADD like apoptosis regulator [K04724]
  SOCS3 (9021): suppressor of cytokine signaling 3 [K04696]
  CLDN12 (9069): claudin 12 [K06087]
  CLDN10 (9071): claudin 10 [K06087]
  CLDN8 (9073): claudin 8 [K06087]
  CLDN6 (9074): claudin 6 [K06087]
  CLDN2 (9075): claudin 2 [K06087]
  CLDN1 (9076): claudin 1 [K06087]
  CLDN9 (9080): claudin 9 [K06087]
  RSAD2 (91543): radical S-adenosyl methionine domain containing 2 [K15045]
  SCARB1 (949): scavenger receptor class B member 1 [K13885]
  IKBKE (9641): inhibitor of nuclear factor kappa B kinase subunit epsilon [K07211; EC 2.7.11.10]
  CD81 (975): CD81 molecule [K06508]

## Compounds on the reference map, across all species
Phosphatidylinositol-3,4,5-trisphosphate; 2-5A

## Network elements
  HCV core to TNF-NFKB signaling pathway (N00269): Core -> NFKB
  HCV Core to IFN signaling pathway (N00270): Core -| (STAT1+STAT2+IRF9)
  HCV NS3/4A to RIG-I-like receptor signaling pathway (N00271): (NS3,NS4A) -| MAVS
  HCV NS5A to PI3K signaling pathway (N00272): NS5A -> PI3K
  HCV NS5A to oligoadenylate synthetase (OAS)/RNase L pathway (N00273): NS5A -| OAS
  HCV NS5A to RAS-ERK signaling pathway (N00274): NS5A -| GRB2
  HCV NS3/4A to TLR3-IRF3 signaling pathway (N00516): (NS3,NS4A) -| TICAM1
  HCV NS3/4A to TLR3-IRF3 signaling pathway (N00517): (NS3,NS4A) -| IRF3
  HCV Core to ERK signaling pathway (N00518): Core -| YWHA -| RAF -> MEK -> ERK
  HCV Core to ERK signaling pathway (N00519): Core -> MEK
  HCV NS5A to p21-cell cycle G1/S (N00520): NS5A -| TP53
  HCV Core to p21-cell cycle G1/S (N00521): Core -| TP53
  HCV NS3 to p21-cell cycle G1/S (N00522): NS3 -| TP53
  HCV Core to p21-cell cycle G1/S (N00523): Core -| CDKN1A
  HCV NS5A to extrinsic apoptotic pathway (N00524): NS5A -| TRADD
  HCV NS5A to TNF-NFKB signaling pathway (N00525): NS5A -| (TRADD+TRAF2)
  HCV NS3 to crosstalk between extrinsic and intrinsic apoptotic pathways (N00526): NS3 -> CASP8
  HCV Core to crosstalk between extrinsic and intrinsic apoptotic pathways (N00527): Core -> FAS
  HCV core to extrinsic apoptotic pathway (N00528): Core -> CFLAR -| CASP8
  HCV core to RXRA/PPARA-mediated transcription (N00529): Core -> (RXRA+PPARA) => (CCND1,CDK4,MYC)
  HCV core to RXRA/LXRA-mediated transcription (N00530): (Core+PSME3) -> (RXRA+NR1H3) => (CCND1,CDK4,MYC)

## Diseases
  Hepatitis C; Hepatitis C virus (HCV) infection (H00413)

## Drugs
  Interferon alfa-2b (USAN); Peginterferon alfa-2a (USAN/INN); Peginterferon alfa-2b (USAN/INN); Interferon beta (JAN); Interferon alfa (NAMALWA) (JP19)

## Related pathways
  PPAR signaling pathway; MAPK signaling pathway; Endocytosis; Apoptosis; Cell adhesion molecule (CAM) interaction; Toll-like receptor signaling pathway; RIG-I-like receptor signaling pathway; JAK-STAT signaling pathway; TNF signaling pathway

## References
  Hassan M et al. Hepatitis C virus-host interactions: Etiopathogenesis and therapeutic strategies. World J Exp Med 2:7-25 (2012) doi:10.5493/wjem.v2.i2.7
  Yamauchi Y and Helenius A. Virus entry at a glance. J Cell Sci 126:1289-95 (2013) doi:10.1242/jcs.119685
  Feneant L et al. CD81 and hepatitis C virus (HCV) infection. Viruses 6:535-72 (2014) doi:10.3390/v6020535
  Dubuisson J et al. Early steps of the hepatitis C virus life cycle. Cell Microbiol 10:821-7 (2008) doi:10.1111/j.1462-5822.2007.01107.x
  Liang TJ and Ghany MG. Current and future therapies for hepatitis C virus infection. N Engl J Med 368:1907-17 (2013) doi:10.1056/NEJMra1213651
  Scheel TK and Rice CM. Understanding the hepatitis C virus life cycle paves the way for highly effective therapies. Nat Med 19:837-49 (2013) doi:10.1038/nm.3248
  Holmes JA and Thompson AJ. Interferon-free combination therapies for the treatment of hepatitis C: current insights. Hepat Med 7:51-70 (2015) doi:10.2147/HMER.S55864
  Taguchi T et al. Hepatitis C virus NS5A protein interacts with 2',5'-oligoadenylate synthetase and inhibits antiviral activity of IFN in an IFN sensitivity-determining region-independent manner. J Gen Virol 85:959-69 (2004) doi:10.1099/vir.0.19513-0
  Horner SM and Gale M Jr. Intracellular innate immune cascades and interferon defenses that control hepatitis C virus. J Interferon Cytokine Res 29:489-98 (2009) doi:10.1089/jir.2009.0063
  Lemon SM. Induction and evasion of innate antiviral responses by hepatitis C virus. J Biol Chem 285:22741-7 (2010) doi:10.1074/jbc.R109.099556
  Horner SM and Gale M Jr. Regulation of hepatic innate immunity by hepatitis C virus. Nat Med 19:879-88 (2013) doi:10.1038/nm.3253
  Ortega-Prieto AM and Dorner M. Immune Evasion Strategies during Chronic Hepatitis B and C Virus Infection. Vaccines (Basel) 5:24 (2017) doi:10.3390/vaccines5030024
  Yang DR and Zhu HZ. Hepatitis C virus and antiviral innate immunity: who wins at tug-of-war? World J Gastroenterol 21:3786-800 (2015) doi:10.3748/wjg.v21.i13.3786
  Gale M Jr and Foy EM. Evasion of intracellular host defence by hepatitis C virus. Nature 436:939-45 (2005) doi:10.1038/nature04078
  Bode JG et al. Subversion of innate host antiviral strategies by the hepatitis C virus. Arch Biochem Biophys 462:254-65 (2007) doi:10.1016/j.abb.2007.03.033
  Panteva M et al. Hepatitis viruses and the MAPK pathway: is this a survival strategy? Virus Res 92:131-40 (2003) doi:10.1016/S0168-1702(02)00356-8
  Pang R et al. Molecular pathways in hepatocellular carcinoma. Cancer Lett 240:157-69 (2006) doi:10.1016/j.canlet.2005.08.031
  Macdonald A and Harris M. Hepatitis C virus NS5A: tales of a promiscuous protein. J Gen Virol 85:2485-502 (2004) doi:10.1099/vir.0.80204-0
  He Y et al. HCV NS5A: A Multifunctional Regulator of Cellular Pathways and Virus Replication Hepatitis C Viruses: Genomes and Molecular Biology (2006)
  Lan KH et al. HCV NS5A interacts with p53 and inhibits p53-mediated apoptosis. Oncogene 21:4801-11 (2002) doi:10.1038/sj.onc.1205589
  Majumder M et al. Hepatitis C virus NS5A protein impairs TNF-mediated hepatic apoptosis, but not by an anti-FAS antibody, in transgenic mice. Virology 294:94-105 (2002) doi:10.1006/viro.2001.1309
  Hassan M et al. Activation of RB/E2F signaling pathway is required for the modulation of hepatitis C virus core protein-induced cell growth in liver and non-liver cells. Cell Signal 16:1375-85 (2004) doi:10.1016/j.cellsig.2004.04.005
  Kwun HJ et al. p53-dependent transcriptional repression of p21(waf1) by hepatitis C virus NS3. J Gen Virol 82:2235-41 (2001) doi:10.1099/0022-1317-82-9-2235
  Yamanaka T et al. Innate form of HCV core protein plays an important role in the localization and the function of HCV core protein. Biochem Biophys Res Commun 294:521-7 (2002) doi:10.1016/S0006-291X(02)00507-7
  Lim EJ et al. Enhanced apoptosis in post-liver transplant hepatitis C: effects of virus and immunosuppressants. World J Gastroenterol 18:2172-9 (2012) doi:10.3748/wjg.v18.i18.2172
  Fischer R et al. Hepatitis C virus infection and apoptosis. World J Gastroenterol 13:4865-72 (2007) doi:10.3748/wjg.v13.i36.4865
  Saito K et al. Hepatitis C virus core protein inhibits tumor necrosis factor alpha-mediated apoptosis by a protective effect involving cellular FLICE inhibitory protein. J Virol 80:4372-9 (2006) doi:10.1128/JVI.80.9.4372-4379.2006
  Koike K. Steatosis, liver injury, and hepatocarcinogenesis in hepatitis C viral infection. J Gastroenterol 44 Suppl 19:82-8 (2009) doi:10.1007/s00535-008-2276-4
  Tanaka N et al. Hepatitis C virus core protein induces spontaneous and persistent activation of peroxisome proliferator-activated receptor alpha in transgenic mice: implications for HCV-associated hepatocarcinogenesis. Int J Cancer 122:124-31 (2008) doi:10.1002/ijc.23056
  Tan A et al. Viral hepatocarcinogenesis: from infection to cancer. Liver Int 28:175-88 (2008) doi:10.1111/j.1478-3231.2007.01652.x
